Malic enzyme (gene ME3, UniProt Q0VCX7, BMDBP02562)

Organism: Bos taurus
Type: enzyme
General function: Energy production and conversion

Associated metabolites
NADH